MNXR154569: Alginate C5 mannuronate epimerase

Reaction: Alginate 2 units of acetylated D mannuronate and 3 units ofL guluronate = Polymer 5 units of D mannuronate 2 units acetylated
Not balanced or not checked.
Compounds:
- Alginate 2 units of acetylated D mannuronate and 3 units ofL guluronate (MNXM1092547; biggM:algac_MG_23)
- Polymer 5 units of D mannuronate 2 units acetylated (MNXM1094040; biggM:prealgac_M2)

The same reaction in each source database:
- BiGG ALGE8 (Alginate C5 mannuronate epimerase): Alginate  2 units of acetylated D mannuronate and 3 units ofL guluronate = Polymer  5 units  of D mannuronate  2 units acetylated
